a 12-oxojasmonyl-L-alpha-amino acid + reduced [NADPH--hemoprotein reductase] + O2 = a 12-hydroxy-12-oxojasmonyl-L-alpha-amino acid + oxidized [NADPH--hemoprotein reductase] + H2O + 2 H(+)
Rhea reaction RHEA:55068

Left side:
- a 12-oxojasmonyl-L-alpha-amino acid [N-(12-oxojasmonyl)-L-α-amino acid anion]: CHEBI:138463; formula C14H17NO5R, charge -1; SMILES *[C@H](NC(=O)CC1CCC(=O)C1C/C=C\CC=O)C(=O)[O-]
- reduced [NADPH--hemoprotein reductase]: GENERIC:11964; reactive part FMNH2 (CHEBI:57618)
- O2 [dioxygen]: CHEBI:15379; formula O2, charge 0; SMILES O=O
Right side:
- a 12-hydroxy-12-oxojasmonyl-L-alpha-amino acid [N-(12-hydroxy-12-oxojasmonyl)-L-α-amino acid dianion]: CHEBI:138464; formula C14H16NO6R, charge -2; SMILES *[C@H](NC(=O)CC1CCC(=O)C1C/C=C\CC(=O)[O-])C(=O)[O-]
- oxidized [NADPH--hemoprotein reductase]: GENERIC:11965; reactive part FMN (CHEBI:58210)
- H2O [water]: CHEBI:15377; formula H2O, charge 0; SMILES O
- 2 x H(+) [hydron]: CHEBI:15378; formula H, charge 1; SMILES [H+]
Reaction SMILES (left to right): *[C@H](NC(=O)CC1CCC(=O)C1C/C=C\CC=O)C(=O)[O-].CC1=C(C)C=C2C(=C1)NC1=C(NC(=O)NC1=O)N2C[C@H](O)[C@H](O)[C@H](O)COP(=O)([O-])[O-].O=O>>*[C@H](NC(=O)CC1CCC(=O)C1C/C=C\CC(=O)[O-])C(=O)[O-].CC1=C(C)C=C2C(=C1)/N=C1/C(=O)[N-]C(=O)N=C1N2C[C@H](O)[C@H](O)[C@H](O)COP(=O)([O-])[O-].[H]O[H].[H+].[H+]
Status: approved, chemically balanced.
Cross-references: KEGG R11809
Comment: RHEA:55068 part of RHEA:55056

Literature: PMID:27459369, PMID:22215670, PMID:26164240
